MNXR200558: reaction in the MetaNetX namespace

Reaction: Glycosides (MNXM55409) [side 1] = Glycosides (MNXM55409) [side 2]
Mass and charge balanced. Transport between compartments.

The same reaction in each source database:
- MetaCyc RXN0-7210: a glycoside [inside] <=> a glycoside [outside]
